axon development enabled by emilin1a Drer
GO-CAM causal activity model. Organism: Danio rerio.
Gene products: emilin1a

Activities:
1. activity of emilin1a [PMID 31978608]
   is causally upstream of or within axon arborization [PMID 31978608]